A biochemical reaction

## Equation
Sulfite + Hydrogen sulfide + 2 Ferricytochrome c3 <=> Thiosulfate + 2 Ferrocytochrome c3

## Compounds
Sulfite (C00094, H2SO3)
Hydrogen sulfide (C00283, H2S)
Thiosulfate (C00320, HS2O3)
Ferricytochrome c3 (C02682)
Ferrocytochrome c3 (C02684)

## Substrate-product pairs
Sulfite / Thiosulfate (RC02813)

Name of this reaction: sulfite,hydrogen sulfide:ferricytochrome-c3 oxidoreductase (thiosulfate-forming)
KEGG reaction R11606

## Enzymes
thiosulfate reductase (cytochrome) (EC 1.8.2.5)

## Cross-references
RHEA: 51935
